Pathway figure: Hypothetical model for the pathogenesis of glucose intolerance and insulin resistance in TRIM31−/− mice
Paper: TRIM31 Deficiency Is Associated with Impaired Glucose Metabolism and Disrupted Gut Microbiota in Mice. Jing Cheng, et al. Front Physiol. 2018;9:24. PMC5818424, Figure 7
Candidate Homo sapiens genes, from OCR of the figure and alias matching: TLR4, TRIM31, NLRP3, IL1B

Caption: A hypothetical model for the pathogenesis of glucose intolerance and insulin resistance in TRIM31−/− mice. Gut microbiota may generate LPS inducing NLRP3 inflammasome activation and the release IL-1β. TRIM31 binds to NLRP3 to promote proteasomal degradation of NLRP3. TRIM31 expression is markedly reduced in TRIM31−/− mice, which promotes the release of IL-1β. The activated IL-1β induces insulin resistance by IRS1 and the PI(3)K–kinase Akt signaling pathway. LPS, lipopolysaccharide; IL-1β, interleukin-1β; IRS1, insulin receptor substrate 1.
